Pathway figure: CREPT is required for murine stem cell maintenance during intestinal regeneration
Paper: CREPT is required for murine stem cell maintenance during intestinal regeneration. Liu Yang, et al. Nat Commun. 2021;12:270. PMC7801528, Fig. 7
Candidate Homo sapiens genes, from OCR of the figure and alias matching: WNT1, WNT5A, WNT6, WNT7A, WNT8A, WNT8B, WNT10B, WNT2B, WNT16, WNT2, WNT3, WNT7B, WNT11, WNT9A, WNT9B, WNT4, WNT10A, WNT5B, WNT3A, CTNNB1, RPRD1B

Caption: ISCs reside in intestinal crypts. CREPT maintains the proliferation and differentiation of Lgr5+ ISCs at homeostasis. Under damages such as irradiation, CREPT promotes the activation of the Wnt signaling pathway through facilitating β-catenin retention in the nucleus. CREPT is indispensable for intestinal regeneration, and the deletion of CREPT leads to impaired proliferation ability of ISCs and failure of intestinal regeneration.
